EC 2.6.1.31: pyridoxamine-oxaloacetate transaminase (BRENDA)
Reaction: pyridoxamine + oxaloacetate = pyridoxal + L-aspartate
Class: Transferases > Transferring nitrogenous groups > Transaminases
Synonyms: aminotransferase, pyridoxamine-oxalacetate, pyridoxamine-oxalacetate aminotransferase
KEGG pathways: Microbial metabolism in diverse environments; Vitamin B6 metabolism

Protein:
- Escherichia coli, Oryctolagus cuniculus, Rattus norvegicus [Wada 1962, Wu 1964]

Natural substrates and products:
- pyridoxamine + oxaloacetate <=> pyridoxal + L-aspartate; Escherichia coli, Oryctolagus cuniculus, Rattus norvegicus [Wada 1962, Wu 1964]

Substrates and products:
- no substrates are: pyruvate, 2-oxoglutarate, 3-oxoglutarate, 2-oxisovalerate, 2-oxoisocaproate, 2-oxocaproate, phenylpyruvate, mesoxalate, ketopantoate; Escherichia coli, Oryctolagus cuniculus [Wada 1962]

Activators (+):
- arsenate (activation, less effective than phosphate); Rattus norvegicus [Wu 1964]
- D-Aspartate (increases activity); Rattus norvegicus [Wu 1964]
- diphosphate (activation, less effective than phosphate); Rattus norvegicus [Wu 1964]
- phosphate (essential, activation in absence of diethylstilbestrol and pyridoxal 5'-phosphate); Rattus norvegicus [Wu 1964]

Inhibitors (-):
- 2-oxoglutarate (inhibition at pH 7.0 is higher than at pH 8.5, 3.33 mM in presence of equimolar concentrations of oxaloacetate); Rattus norvegicus [Wu 1964]
- 2-Oxomalonate (inhibition at pH 7.0 is higher than at pH 8.5, 0.4 mM in presence of equimolar concentrations of oxaloacetate); Rattus norvegicus [Wu 1964]
- 3,3-Dimethylglutamic acid (not at pH 7.0, weak at pH 8.0); Rattus norvegicus [Wu 1964]
- 3-oxoadipate (inhibition at pH 7.0 is higher than at pH 8.5, 3.33 mM in presence of equimolar concentrations of oxaloacetate); Rattus norvegicus [Wu 1964]
- adipic acid (not at pH 7.0, weak at pH 8.0); Rattus norvegicus [Wu 1964]
- alpha-glycerophosphate; Escherichia coli, Oryctolagus cuniculus [Wada 1962]
- Benzylmalonic acid (not at pH 7.0, weak at pH 8.0); Rattus norvegicus [Wu 1964]
- beta-Glycerophosphate; Escherichia coli, Oryctolagus cuniculus [Wada 1962]
- Diethylstilbestrol diphosphate; Rattus norvegicus [Wu 1964]
- L-aspartate; Rattus norvegicus [Wu 1964]
- L-aspartate (no inhibition by D-aspartate); Oryctolagus cuniculus [Wada 1962]
- L-glutamate; Rattus norvegicus [Wu 1964]
- L-glutamate (no inhibition by D-glutamate); Oryctolagus cuniculus [Wada 1962]
- pyridoxal 5'-phosphate; Escherichia coli, Oryctolagus cuniculus, Rattus norvegicus [Wada 1962, Wu 1964]
- pyridoxamine phosphate; Escherichia coli, Oryctolagus cuniculus, Rattus norvegicus [Wada 1962, Wu 1964]

KM:
- 0.012 mM for oxaloacetate (somewhat higher at very high levels of pyridoxamine, 14 mM); Rattus norvegicus [Wu 1964]
- 0.034 mM for oxaloacetate (pH 8.5, 37°C); Escherichia coli [Wada 1962]
- 0.57 mM for oxaloacetate (pH 8.5, 37°C); Oryctolagus cuniculus [Wada 1962]
- 0.7 mM for pyridoxamine (pH 8.5, 37°C); Oryctolagus cuniculus [Wada 1962]
- 2.3 mM for pyridoxamine (pH 8.5, 37°C); Escherichia coli [Wada 1962]

Specific activity:
- 0.066 µmol/min/mg (purified enzyme); Rattus norvegicus [Wu 1964]
- 0.076 µmol/min/mg (partially purified enzyme); Escherichia coli [Wada 1962]
- 0.081 µmol/min/mg (partially purified enzyme); Oryctolagus cuniculus [Wada 1962]

Source tissue:
- kidney; Rattus norvegicus [Wu 1964]
- liver; Oryctolagus cuniculus [Wada 1962]

pH optimum:
- 8.5; Escherichia coli, Oryctolagus cuniculus, Rattus norvegicus [Wada 1962, Wu 1964]

pH range:
- 7.5-9.5 (about 50% of activity maximum at pH 7.5 and pH 9.5); Rattus norvegicus [Wu 1964]

Temperature optimum:
- 37 °C (assay at); Escherichia coli, Oryctolagus cuniculus [Wada 1962]

Storage:
- frozen, 20% loss of activity after 2 months; Rattus norvegicus [Wu 1964]

Purification:
- 979fold; Rattus norvegicus [Wu 1964]

References:
[Wada 1962] Wada, H.; Snell, E.E. Enzymatic transamination of pyridoxamine. I. With oxaloacetate and alpha-ketoglutarate (1962), J. Biol. Chem., 237, 127-132.
[Wu 1964] Wu, H.L.C.; Mason, M. Pyridoxamine-oxaloacetic transaminase of rat kidney (1964), J. Biol. Chem., 239, 1492-1497.